Organism: Salmonella paratyphi B (strain ATCC BAA-1250 / SPB7)

Sub-pathway: 2-dehydro-3-deoxy-D-gluconate from pectin
Step 4 of 5: 4-deoxy-L-threo-5-hexosulose-uronate ketol-isomerase, gene kduI (SPAB_03757), UniProt A9N3I7, EC 5.3.1.17
  5-dehydro-4-deoxy-D-glucuronate = 3-deoxy-D-glycero-2,5-hexodiulosonate [RHEA:23896]
  Cofactors: Zn(2+)
  Function: Catalyzes the isomerization of 5-dehydro-4-deoxy-D-glucuronate to 3-deoxy-D-glycero-2,5-hexodiulosonate.
  Evidence for the pathway: by sequence model

Pathway: pectin degradation (glycan metabolism) in Salmonella paratyphi B (strain ATCC BAA-1250 / SPB7).
